BEND6
Organism: Homo sapiens
Identifier: Q5SZJ8
Protein name: BEN domain-containing protein 6

Regulation collected from pathway and interaction resources:
AR (Androgen receptor) regulates transcription of BEND6 [HTRIdb; PMID 20610535]

Intercellular roles and location: intracellular